Reaction: UDP (MNXM1102128) + Keratan sulfate I biosynthesis, precursor 16 (MNXM11952) = UDP-N-acetyl-alpha-D-glucosamine (MNXM1104529) + Keratan sulfate I biosynthesis, precursor 15 (MNXM11951)
Not balanced or not checked.

The same reaction in each source database:
- BiGG: H+ + Keratan sulfate I biosynthesis, precursor 16 + UDP C9H11N2O12P2 = Keratan sulfate I biosynthesis, precursor 15 + UDP-N-acetyl-D-glucosamine

Names: N-acetyllactosaminide beta-1,3-N-acetylglucosaminyltransferase, Golgi apparatus

Source identifiers: BiGG AG13T9g
MetaNetX MNXR95523
